Curated chemical-gene interactions, Comparative Toxicogenomics Database
Organism: Mugil cephalus

Interactions in context:
- [Polychlorinated Biphenyls co-treated with the compound] results in increased activity of CAT protein (PMID 15642630)
- [Zinc co-treated with Copper co-treated with Lead co-treated with Chromium co-treated with Polychlorinated Biphenyls co-treated with the compound] results in increased activity of CAT protein (PMID 15642630)
- [Polychlorinated Biphenyls co-treated with the compound] results in increased activity of CYP1A1 protein (PMID 15312718)
- [Polychlorinated Biphenyls co-treated with the compound] results in increased activity of SOD1 protein (PMID 15642630)
- [Zinc co-treated with Copper co-treated with Lead co-treated with Chromium co-treated with Polychlorinated Biphenyls co-treated with the compound] results in increased activity of SOD1 protein (PMID 15642630)
- [Polychlorinated Biphenyls co-treated with the compound] results in increased activity of SOD2 protein (PMID 15642630)
- [Zinc co-treated with Copper co-treated with Lead co-treated with Chromium co-treated with Polychlorinated Biphenyls co-treated with the compound] results in increased activity of SOD2 protein (PMID 15642630)

Compound: DDT (MeSH D003634)
